Organism: Streptococcus agalactiae serotype V (strain ATCC BAA-611 / 2603 V/R)

Member: Fructose-1,6-bisphosphatase class 3, gene fbp (SAG0516), UniProt Q8E146, EC 3.1.3.11
  beta-D-fructose 1,6-bisphosphate + H2O = beta-D-fructose 6-phosphate + phosphate [RHEA:11064]
  Cofactors: Mn(2+)
  Evidence for the pathway: by sequence model
Member: Glucose-6-phosphate isomerase, gene pgi (SAG0402), UniProt P64196, EC 5.3.1.9
  alpha-D-glucose 6-phosphate = beta-D-fructose 6-phosphate [RHEA:11816]
  Location: Cytoplasm
  Function: Catalyzes the reversible isomerization of glucose-6-phosphate to fructose-6-phosphate.
  Evidence for the pathway: by sequence model
Member: Triosephosphate isomerase, gene tpiA (SAG0763), UniProt Q8E0H0, EC 5.3.1.1
  D-glyceraldehyde 3-phosphate = dihydroxyacetone phosphate [RHEA:18585]
  Location: Cytoplasm
  Function: Involved in the gluconeogenesis. Catalyzes stereospecifically the conversion of dihydroxyacetone phosphate (DHAP) to D-glyceraldehyde-3-phosphate (G3P).
  Evidence for the pathway: by sequence model

Pathway: gluconeogenesis (carbohydrate biosynthesis) in Streptococcus agalactiae serotype V (strain ATCC BAA-611 / 2603 V/R).
